2-methylbutanal oxime (cpd20747) in ModelSEED biochemistry

formula C5H11NO, charge 0, mass 101.0; SMILES CC[C@H](C)/C=N/O; InChIKey SEWWFHKIKWFJNV-WHEKYOLUSA-N

Synonyms: (E)-2-Methylbutanal oxime; N-[(1E,2S)-2-methylbutylidene]hydroxylamine

KEGG C19491; ChEBI 134628

Formed in:
- 2 NADPH + 2 O2 + 2 H+ + L-Isoleucine => 3 H2O + 2 NADP + CO2 + 2-methylbutanal oxime (rxn16240, EC 1.14.13.117)
- H+ + N,N-dihydroxy-L-isoleucine => H2O + CO2 + 2-methylbutanal oxime (rxn39973)
- 2 O2 + L-Isoleucine + 2 reduced [NADPH--hemoprotein reductase] <=> 3 H2O + CO2 + 2 H+ + 2-methylbutanal oxime + 2 oxidized [NADPH--hemoprotein reductase] (rxn49831)
Consumed in:
- 2-methylbutanal oxime <=> (Z)-2-methylbutanal oxime (rxn39974)
- O2 + 2-methylbutanal oxime + reduced [NADPH--hemoprotein reductase] <=> 2 H2O + H+ + 2-Hydroxy-2-methylbutyronitriles + oxidized [NADPH--hemoprotein reductase] (rxn49824)